gibberellin 2beta-dioxygenase
KEGG ortholog K04125
Symbol: GA2ox
EC: 1.14.11.13

Reactions catalysed:
Gibberellin A1 + 2-Oxoglutarate + Oxygen <=> Gibberellin A8 + Succinate + CO2 (R03008)
Gibberellin A20 + 2-Oxoglutarate + Oxygen <=> Gibberellin A29 + Succinate + CO2 (R03809)
Gibberellin A9 + 2-Oxoglutarate + Oxygen <=> Gibberellin A51 + Succinate + CO2 (R06337)
Gibberellin A4 + 2-Oxoglutarate + Oxygen <=> Gibberellin A34 + Succinate + CO2 (R06338)
Gibberellin A34 <=> Gibberellin A34-catabolite (R06342)
Gibberellin A51 <=> Gibberellin A51-catabolite (R06343)
Gibberellin A29 <=> Gibberellin A29-catabolite (R06344)
Gibberellin A8 <=> Gibberellin A8-catabolite (R06345)

Pathways:
Diterpenoid biosynthesis (map00904)
Biosynthesis of secondary metabolites (map01110)

Functional classification:
Enzymes > 1. Oxidoreductases > 1.14  Acting on paired donors, with incorporation or reduction of molecular oxygen > 1.14.11  With 2-oxoglutarate as one donor, and incorporation of one atom of oxygen into each donor > 1.14.11.13  gibberellin 2beta-dioxygenase

Genes in model organisms:
Arabidopsis thaliana (thale cress): GA2OX6, GA2OX2, GA2OX4, GA2OX7, ATGA2OX1, ATGA2OX3, AT3G47190, GA2OX8, AT5G58660
Oryza sativa japonica (Japanese rice): 107276083, 4325145, 4325537, 4335758, 4336431, 4337874, 4339310, 4339600, 4342182, 9266251, 9266994

Cross-references:
GO: 0045543

References:
Thomas SG et al. Molecular cloning and functional expression of gibberellin 2- oxidases, multifunctional enzymes involved in gibberellin deactivation. Proc Natl Acad Sci U S A 96:4698-703 (1999) doi:10.1073/pnas.96.8.4698
